Regulog: Spro_1420 - Enterobacteriales
Species: Enterobacteriales
Database: RegPrecise 3
Biological process: Nitrogen metabolism
Regulator family: GntR/Others
Regulator type: Transcription factor
Genomes: Erwinia carotovora subsp. atroseptica SCRI1043 (11 genes); Serratia proteamaculans 568 (4 genes)
Most common sites: TCTTGTATACCAGA, TCTTGTGTACAAGA, TCTTGTGTACCAGA

Regulated gene orthologs, most conserved first:
- ucaB (Allophanate hydrolase (EC 3.5.1.54)): 2 of 2 genomes (ECA2141, Spro_1418)
- ucaA (Urea carboxylase (EC 6.3.4.6)): 2 of 2 genomes (ECA2142, Spro_1419)
- Spro_1420 (Transcriptional regulator for urea utilization, GntR family): 2 of 2 genomes (ECA2143, Spro_1420)
- urtA (Urea ABC transporter, urea binding protein UrtA): 2 of 2 genomes (ECA2144, Spro_1421)
- urtB (Urea ABC transporter, permease protein UrtB): 1 of 2 genomes (ECA2145)
- urtC (Urea ABC transporter, permease protein UrtC): 1 of 2 genomes (ECA2146)
- urtD (Urea ABC transporter, ATPase protein UrtD): 1 of 2 genomes (ECA2147)
- urtE (Urea ABC transporter, ATPase protein UrtE): 1 of 2 genomes (ECA2148)
